Regulated entity: ZNF652
Type: protein
Organism: Homo sapiens
Identifier: Q9Y2D9
Protein name: Zinc finger protein 652

Curated causal relations that act on it:
- CBFA2T3 (Transcriptional corepressor CBFA2T3) down-regulates the activity of ZNF652 by binding.
  Evidence (PMID 20116376; Homo sapiens, HEK-293 cell): Previously we reported that a classical C2H2 zinc finger DNA binding protein ZNF652 functionally interacts with CBFA2T3 to repress transcription of genes containing ZNF652 consensus DNA binding sequence within the promoters of these target genes.
- CBFA2T3/ZNF651 (complex: CBFA2T3, ZBTB47) represses the expression of ZNF652 by transcriptional regulation.
  Evidence (PMID 20116376; Homo sapiens, HEK-293 cell): Previously we reported that a classical C2H2 zinc finger DNA binding protein ZNF652 functionally interacts with CBFA2T3 to repress transcription of genes containing ZNF652 consensus DNA binding sequence within the promoters of these target genes. Here we show that ZNF651 is a ZNF652 paralogue that shares a common DNA binding sequence with ZNF652 and represses target gene expression through the formation of a CBFA2T3-ZNF651 corepressor complex.